Biosynthesis of Desotamide A , Desotamide B, Desotamide G in Streptomyces scopuliridis SCSIO ZJ46

Organism: Streptomyces scopuliridis SCSIO ZJ46 (NCBI taxon 452529)
Biosynthetic class: NRPS, Type I
Locus: KP769807, positions 1-45196. Evidence linking the locus to the compound: Heterologous expression [doi:10.1021/acs.jnatprod.5b00009]
Annotation: completeness complete, quality questionable.

Compounds
- Desotamide A : C35H52N8O7, 696.3959 Da; SMILES CC[C@@H](C)[C@H]1C(=O)N[C@H](C(=O)NCC(=O)N[C@H](C(=O)N[C@H](C(=O)N[C@@H](C(=O)N1)CC(C)C)CC(C)C)CC2=CNC3=CC=CC=C32)CC(=O)N; bioactivity: Antibiotic (antibacterial); structure evidence: NMR [doi:10.1021/np960709c]; Other (Heterologous expression) [doi:10.1021/acs.jnatprod.5b00009]
- Desotamide B: C34H50N8O7, 682.3802 Da; SMILES CC(C)C[C@H]1C(=O)N[C@@H](C(=O)N[C@H](C(=O)N[C@H](C(=O)NCC(=O)N[C@H](C(=O)N1)CC2=CNC3=CC=CC=C32)CC(=O)N)C(C)C)CC(C)C; bioactivity: Cytotoxicity (tested, not observed), Antibiotic (antibacterial); structure evidence: NMR [doi:10.1021/np500399v]; Other (Heterologous expression) [doi:10.1021/acs.jnatprod.5b00009]
- Desotamide G: C35H51N7O8, 697.3799 Da; SMILES CC[C@@H](C)[C@H]1C(=O)N[C@H](C(=O)NCC(=O)N[C@H](C(=O)N[C@H](C(=O)N[C@@H](C(=O)N1)CC(C)C)CC(C)C)CC2=CNC3=CC=CC=C32)CC(=O)O; bioactivity: Antibiotic (antibacterial) (tested, not observed); structure evidence: NMR [doi:10.1021/acs.jnatprod.5b00009]; Other (Heterologous expression) [doi:10.1021/acs.jnatprod.5b00009]

Annotated genes
- dsaG (AJW76709.1): nonribosomal peptide synthetase DsaG
- dsaH (AJW76710.1): nonribosomal peptide synthetase DsaH
- dsaI (AJW76711.1): nonribosomal peptide synthetase DsaI

References: doi:10.1021/acs.jnatprod.5b00009, doi:10.1021/np960709c, doi:10.1021/np500399v